MNXR122929: crotonyl-[acp] reductase

Reaction: NADH (MNXM10) + H(+) (MNXM1) + O-(S-2E-butenoylpantetheine-4'-phosphoryl)-L-serine residue (MNXM728707) = O-(S-butanoylpantetheine-4'-phosphoryl)-L-serine residue (MNXM728733) + NAD(+) (MNXM8)
Mass and charge balanced.
Compounds:
- NADH (MNXM10; chebi:57945), C21H27N7O14P2, charge -2, SMILES NC(=O)C1=CN([C@@H]2O[C@H](COP(=O)([O-])OP(=O)([O-])OC[C@H]3O[C@@H](N4C=NC5=C4N=CN=C5N)[C@H](O)[C@@H]3O)[C@@H](O)[C@H]2O)C=CC1
- H(+) (MNXM1; mnx:PROTON), H, charge 1, SMILES [H+]
- O-(S-2E-butenoylpantetheine-4'-phosphoryl)-L-serine residue (MNXM728707; chebi:78453), C18H29N3O9PS*2, charge -1, SMILES [*]N[C@@H](COP(=O)([O-])OCC(C)(C)[C@@H](O)C(=O)NCCC(=O)NCCSC(=O)/C=C/C)C([*])=O
- O-(S-butanoylpantetheine-4'-phosphoryl)-L-serine residue (MNXM728733; chebi:78454), C18H31N3O9PS*2, charge -1, SMILES [*]N[C@@H](COP(=O)([O-])OCC(C)(C)[C@@H](O)C(=O)NCCC(=O)NCCSC(=O)CCC)C([*])=O
- NAD(+) (MNXM8; chebi:57540), C21H26N7O14P2, charge -1, SMILES NC(=O)C1=CC=C[N+]([C@@H]2O[C@H](COP(=O)([O-])OP(=O)([O-])OC[C@H]3O[C@@H](N4C=NC5=C4N=CN=C5N)[C@H](O)[C@@H]3O)[C@@H](O)[C@H]2O)=C1
EC numbers: 1.3.1.9 (enoyl-[acyl-carrier-protein] reductase (NADH))

The same reaction in each source database:
- MetaCyc RXN-9657 (crotonyl-[acp] reductase): a butanoyl-[acp] + NAD+ <= a (2E)-but-2-enoyl-[acp] + NADH + H+
